MNXR197606: RXN-11030.c

Reaction: 4 D-alanine (MNXM1105731) + (2Z,6Z,10Z,14Z,18Z,22Z,26Z,30Z,34E)-decaprenyl diphosphate (MNXM1371341) + a peptidoglycan with L,D cross-links  (mycobacteria) (MNXM15412) = 2 a nascent peptidoglycan dimer (mycobacteria) (MNXM8241) + 4 H2O (WATER)
Not balanced or not checked.
Compounds:
- D-alanine (MNXM1105731; chebi:57416), C3H7NO2, charge 0, SMILES C[C@@H]([NH3+])C(=O)[O-]
- (2Z,6Z,10Z,14Z,18Z,22Z,26Z,30Z,34E)-decaprenyl diphosphate (MNXM1371341; chebi:87356), C50H81O7P2, charge -3, SMILES CC(C)=CCC/C(C)=C/CC/C(C)=C\CC/C(C)=C\CC/C(C)=C\CC/C(C)=C\CC/C(C)=C\CC/C(C)=C\CC/C(C)=C\CC/C(C)=C\COP(=O)([O-])OP(=O)([O-])[O-]
- a peptidoglycan with L,D cross-links  (mycobacteria) (MNXM15412; metacycM:CPD-11999), C198H307N28O87P2*3, charge -10, SMILES [*]O[C@@H]1O[C@H](CO)[C@@H](O[C@@H]2O[C@H](CO)[C@@H](O[C@@H]3O[C@H](CO)[C@@H](O[C@@H]4O[C@H](CO)[C@@H](O[*])[C@H](O)[C@H]4NC(C)=O)[C@H](O[C@H](C)C(=O)N[C@@H](C)C(=O)N[C@H](CCC(=O)N[C@@H](CCC[C@@H]([NH3+])C(=O)N[C@H](CCC[C@H](NC(=O)CC[C@@H](NC(=O)[C@H](C)NC(=O)[C@@H](C)O[C@@H]4[C@@H](NC(C)=O)[C@H](O[C@H]5[C@H](O)[C@@H](NC(C)=O)[C@H](O[C@H]6[C@H](O[C@H](C)C(=O)N[C@@H](C)C(=O)N[C@H](CCC(=O)N[C@@H](CCC[C@@H]([NH3+])C(=O)[O-])C(=O)N[C@H](C)C(=O)[O-])C(=O)[O-])[C@@H](NC(C)=O)[C@@H](OP(=O)([O-])OP(=O)([O-])OC/C=C(/C)CC/C=C(/C)CC/C=C(/C)CC/C=C(/C)CC/C=C(/C)CC/C=C(/C)CC/C=C(/C)CC/C=C(\C)CC/C=C(\C)CCC=C(C)C)O[C@@H]6CO)O[C@@H]5CO)O[C@H](CO)[C@H]4O[C@@H]4O[C@H](CO)[C@@H](O[*])[C@H](O)[C@H]4NC(C)=O)C(=O)[O-])C(=O)N[C@H](C)C(=O)[O-])C(=O)[O-])C(=O)N[C@H](C)C(=O)[O-])C(=O)[O-])[C@H]3NC(C)=O)[C@H](O)[C@H]2NC(C)=O)[C@H](O[C@H](C)C(=O)N[C@@H](C)C(=O)N[C@H](CCC(=O)N[C@@H](CCC[C@@H]([NH3+])C(=O)[O-])C(=O)N[C@H](C)C(=O)[O-])C(=O)[O-])[C@H]1NC(C)=O
- a nascent peptidoglycan dimer (mycobacteria) (MNXM8241; metacycM:CPD-12260), C130H206N16O49P2, charge -6, SMILES CC(=O)N[C@H]1[C@H](O[C@H]2[C@H](O[C@H](C)C(=O)N[C@@H](C)C(=O)N[C@H](CCC(=O)N[C@@H](CCC[C@@H]([NH3+])C(=O)[O-])C(=O)N[C@H](C)C(=O)N[C@H](C)C(=O)[O-])C(=O)[O-])[C@@H](NC(C)=O)[C@@H](OP(=O)([O-])OP(=O)([O-])OC/C=C(/C)CC/C=C(/C)CC/C=C(/C)CC/C=C(/C)CC/C=C(/C)CC/C=C(/C)CC/C=C(/C)CC/C=C(\C)CC/C=C(\C)CCC=C(C)C)O[C@@H]2CO)O[C@H](CO)[C@@H](O[C@@H]2O[C@H](CO)[C@@H](O[C@@H]3O[C@H](CO)[C@@H](O)[C@H](O)[C@H]3NC(C)=O)[C@H](O[C@H](C)C(=O)N[C@@H](C)C(=O)N[C@H](CCC(=O)N[C@@H](CCC[C@@H]([NH3+])C(=O)[O-])C(=O)N[C@H](C)C(=O)N[C@H](C)C(=O)[O-])C(=O)[O-])[C@H]2NC(C)=O)[C@@H]1O
- H2O (WATER; mnx:WATER), H2O, charge 0, SMILES [H]O[H]

The same reaction in each source database:
- ModelSEED rxn21326 (RXN-11030.c): 4 H2O + 2 [N-acetylglucosamine-N-acetylmuramoyl-L-alanyl-D-glutamyl-L-lysyl-D-alanyl-D-alanine]2 diphospho-decaprenyl = 4 D-Alanine + (2Z,6Z,10Z,14Z,18Z,22Z,26Z,30Z,34E)-Decaprenyl diphosphate + a peptidoglycan with L,D cross-links  (mycobacteria)
